MNXR206017: reaction in the MetaNetX namespace

Reaction: diphosphate (MNXM11) + lovastatin (MNXM60387) + AMP (MNXM728294) = lovastatin-hydroxyacid form (MNXM1372799) + ATP (MNXM3)
Not balanced or not checked.
Compounds:
- diphosphate (MNXM11; chebi:33019), HO7P2, charge -3, SMILES [H]OP(=O)([O-])OP(=O)([O-])[O-]
- lovastatin (MNXM60387; chebi:40303), C24H36O5, charge 0, SMILES CC[C@H](C)C(=O)O[C@H]1C[C@@H](C)C=C2C=C[C@H](C)[C@H](CC[C@@H]3C[C@@H](O)CC(=O)O3)[C@H]21
- AMP (MNXM728294; chebi:456215), C10H12N5O7P, charge -2, SMILES NC1=NC=NC2=C1N=CN2[C@@H]1O[C@H](COP(=O)([O-])[O-])[C@@H](O)[C@H]1O
- lovastatin-hydroxyacid form (MNXM1372799; vmhM:lvstacid), C24H38O6, charge -1, SMILES CCC(C)C(=O)OC1CC(C)C=C2C=CC(C)C(CCC(O)CC(O)C[C]([O-])O)C21
- ATP (MNXM3; chebi:30616), C10H12N5O13P3, charge -4, SMILES NC1=NC=NC2=C1N=CN2[C@@H]1O[C@H](COP(=O)([O-])OP(=O)([O-])OP(=O)([O-])[O-])[C@@H](O)[C@H]1O

The same reaction in each source database:
- VMH LVACLAChep: ATP + lovastatin-hydroxyacid form => AMP + Diphosphate + lovastatin lactone form
